Organism: Bos taurus
Type: enzyme
EC: 1.2.4.2
General function: Energy production and conversion
Specific function: 2-oxoglutarate dehydrogenase (E1) component of the 2-oxoglutarate dehydrogenase complex, which mediates the decarboxylation of alpha-ketoglutarate. The 2-oxoglutarate dehydrogenase complex catalyzes the overall conversion of 2-oxoglutarate to succinyl-CoA and CO(2). The 2-oxoglutarate dehydrogenase complex is mainly active in the mitochondrion. A fraction of the 2-oxoglutarate dehydrogenase complex also localizes in the nucleus and is required for lysine succinylation of histones: associates with KAT2A on chromatin and provides succinyl-CoA to histone succinyltransferase KAT2A.

Pathways
Citric Acid Cycle (SMP0087163); Lysine Degradation (SMP0087203); Warburg Effect (SMP0087270)

Associated metabolites
Oxoglutaric acid; Thiamine pyrophosphate

Protein: 2-oxoglutarate dehydrogenase E1 component, mitochondrial (gene OGDH, UniProt Q148N0, BMDBP01073)